Protocadherin alpha-12 (gene PCDHA12, UniProt Q9UN75, HMDBP07889, locus 5q31); also called PCDH-alpha-12

Organism: Homo sapiens
Location: Cell membrane; Single-pass type I membrane protein
General function: Involved in calcium ion binding
Specific function: Potential calcium-dependent cell-adhesion protein. May be involved in the establishment and maintenance of specific neuronal connections in the brain
Domains: Cadherin (PF00028), Cadherin_2 (PF08266)

Associated metabolites:
Calcium

Gene Ontology:
Component: cell part; membrane; plasma membrane
Function: ion binding; cation binding; metal ion binding; binding; calcium ion binding
Process: cellular process; cell adhesion; cell-cell adhesion; homophilic cell adhesion

References:
PMID 15489334, PMID 15372022, PMID 10380929